MNXR172567: reaction in the MetaNetX namespace

Reaction: 2,4-dimethyl-3-pentanone + H(+) + NADPH = NADP(+) + compound 0286204
Mass and charge balanced.
Compounds:
- 2,4-dimethyl-3-pentanone (MNXM116405; chebi:87754), C7H14O, charge 0, SMILES CC(C)C(=O)C(C)C
- H(+) (MNXM1; mnx:PROTON), H, charge 1, SMILES [H+]
- NADPH (MNXM738702; chebi:57783), C21H26N7O17P3, charge -4, SMILES NC(=O)C1=CN([C@@H]2O[C@H](COP(=O)([O-])OP(=O)([O-])OC[C@H]3O[C@@H](N4C=NC5=C4N=CN=C5N)[C@H](OP(=O)([O-])[O-])[C@@H]3O)[C@@H](O)[C@H]2O)C=CC1
- NADP(+) (MNXM5; chebi:58349), C21H25N7O17P3, charge -3, SMILES NC(=O)C1=CC=C[N+]([C@@H]2O[C@H](COP(=O)([O-])OP(=O)([O-])OC[C@H]3O[C@@H](N4C=NC5=C4N=CN=C5N)[C@H](OP(=O)([O-])[O-])[C@@H]3O)[C@@H](O)[C@H]2O)=C1
- compound 0286204 (MNXM819725; envipathM:650babc9-9d68-4b73-9332-11972ca26f7b/compound/82905583-795d-45f7-9ac8-db93c1e9bfae), C7H16O, charge 0, SMILES CC(C)C(O)C(C)C
EC numbers: 1.1.1

The same reaction in each source database:
- SABIO-RK 14736: H+ + NADPH + 2,4-Dimethyl-3-pentanone = NADP+ + 2,4-Dimethyl-3-pentanol
